Tnfrsf9: innate immunity interactions
Curated in InnateDB. Organism: Mus musculus.

- Egr2 interacts with Tnfrsf9 (physical association). chromatin immunoprecipitation assay, CD4-positive helper T cell, lymphoid tissue, PMID 23548837
- Fyn interacts with Tnfrsf9 (physical association). coimmunoprecipitation, natural killer cell, spleen, PMID 24036998
- Lck interacts with Tnfrsf9 (physical association). coimmunoprecipitation, natural killer cell, spleen, PMID 24036998